Curated chemical-gene interactions, Comparative Toxicogenomics Database (part 7 of 8)
Organism: Mus musculus

- [LEP protein affects reactive oxygen species metabolic process] which results in increased abundance of the compound, in Kidney (PMID 39265716)
- [LEPR protein affects reactive oxygen species metabolic process] which results in increased abundance of the compound, in Kidney (PMID 39265716)
- [lipopolysaccharide, E coli O55-B5 affects reactive oxygen species metabolic process] which results in increased abundance of the compound, in Brain, Microglia, Cells, Cultured, Intracellular Space (PMID 30620895)
- [lipopolysaccharide, E coli O55-B5 affects reactive oxygen species metabolic process] which results in increased abundance of the compound, in Lung (PMID 29969931)
- [lipopolysaccharide, E coli O55-B5 affects reactive oxygen species metabolic process] which results in increased abundance of the compound, in RAW 264.7 Cells (PMID 33974900)
- [lipopolysaccharide, E coli O55-B5 affects reactive oxygen species metabolic process] which results in increased abundance of the compound, in Bone Marrow, Macrophages, Intracellular Space (PMID 39389441)
- [lipopolysaccharide, E coli O55-B5 results in increased reactive oxygen species metabolic process] which results in increased abundance of the compound, in Lung (PMID 38454815)
- [lipopolysaccharide, E coli O55-B5 results in increased reactive oxygen species metabolic process] which results in increased abundance of the compound, in Microglia, Cell Line, Transformed, Intracellular Space (PMID 35272244)
- [lipopolysaccharide, E coli O55-B5 results in increased reactive oxygen species metabolic process] which results in increased abundance of the compound, in Myocardium (PMID 36502962)
- [lipopolysaccharide, Escherichia coli O111 B4 affects reactive oxygen species metabolic process] which results in increased abundance of the compound, in RAW 264.7 Cells (PMID 34896185)
- [lipopolysaccharide, Escherichia coli O111 B4 affects reactive oxygen species metabolic process] which results in increased abundance of the compound, in Microglia, Cell Line, Transformed (PMID 34624533)
- [lipopolysaccharide, Escherichia coli O111 B4 affects reactive oxygen species metabolic process] which results in increased abundance of the compound, in RAW 264.7 Cells, Intracellular Space (PMID 36577154)
- [[lipopolysaccharide, Escherichia coli O111 B4 co-treated with Imiquimod] affects reactive oxygen species metabolic process] which results in increased abundance of the compound, in Bone Marrow, Macrophages, Cells, Cultured (PMID 36577999)
- [lipopolysaccharide, Escherichia coli O111 B4 results in increased reactive oxygen species metabolic process] which results in increased abundance of the compound, in RAW 264.7 Cells (PMID 38764152)
- [Lipopolysaccharides affects reactive oxygen species metabolic process] which results in increased abundance of the compound, in Microglia, Cell Line (PMID 31121907)
- [Lipopolysaccharides affects reactive oxygen species metabolic process] which results in increased abundance of the compound, in RAW 264.7 Cells (PMID 33285210)
- [Lipopolysaccharides affects reactive oxygen species metabolic process] which results in increased abundance of the compound, in Neutrophils (PMID 33038329)
- [Lipopolysaccharides affects reactive oxygen species metabolic process] which results in increased abundance of the compound, in Lymphocytes (PMID 33038329)
- [Lipopolysaccharides affects reactive oxygen species metabolic process] which results in increased abundance of the compound, in Monocytes (PMID 33038329)
- [Lipopolysaccharides affects reactive oxygen species metabolic process] which results in increased abundance of the compound, in Prefrontal Cortex (PMID 33038329)
- [Lipopolysaccharides affects reactive oxygen species metabolic process] which results in increased abundance of the compound, in Hippocampus (PMID 33038329)
- [[Lipopolysaccharides affects the susceptibility to [Air Pollutants results in increased abundance of Particulate Matter]] which results in increased reactive oxygen species metabolic process] which results in increased abundance of the compound, in Bone Marrow, Macrophages, Cells, Cultured (PMID 37062408)
- [[Lipopolysaccharides co-treated with Galactosamine] affects reactive oxygen species metabolic process] which results in increased abundance of the compound, in Liver (PMID 32453893)
- [[Lipopolysaccharides co-treated with Galactose] affects reactive oxygen species metabolic process] which results in increased abundance of the compound, in Liver (PMID 34416243)
- [[Lipopolysaccharides co-treated with IFNG protein] affects reactive oxygen species metabolic process] which results in increased abundance of the compound, in Intestines, Macrophages (PMID 36281492)
- [[Lipopolysaccharides co-treated with Uric Acid] affects reactive oxygen species metabolic process] which results in increased abundance of the compound, in RAW 264.7 Cells, Intracellular Space (PMID 36796188)
- [[Lipopolysaccharides co-treated with Uric Acid] affects reactive oxygen species metabolic process] which results in increased abundance of the compound, in RAW 264.7 Cells, Mitochondria (PMID 36796188)
- [Lipopolysaccharides results in increased reactive oxygen species metabolic process] which results in increased abundance of the compound, in RAW 264.7 Cells (PMID 38053484)
- lipoxin A4 inhibits the reaction [[lipopolysaccharide, E coli O55-B5 affects reactive oxygen species metabolic process] which results in increased abundance of the compound], in Lung (PMID 29969931)
- Liraglutide inhibits the reaction [[IL1B protein affects reactive oxygen species metabolic process] which results in increased abundance of the compound], in Myocytes, Cardiac, Cell Line (PMID 32898504)
- Lycopene inhibits the reaction [[mono-(2-ethylhexyl)phthalate results in increased reactive oxygen species metabolic process] which results in increased abundance of the compound], in Spermatocytes, Cell Line, Transformed (PMID 36087924)
- macrosphelide B inhibits the reaction [[Glutamic Acid affects reactive oxygen species metabolic process] which results in increased abundance of the compound], in Hippocampus, Neurons, Cell Line, Transformed (PMID 37777167)
- [[Maneb co-treated with Paraquat] affects reactive oxygen species metabolic process] which results in increased abundance of the compound, in Mesencephalon (PMID 34052309)
- [Matrines affects reactive oxygen species metabolic process] which results in increased abundance of the compound, in Fetus, Hepatocytes, Cell Line, Intracellular Space (PMID 37716422)
- [Mechlorethamine affects reactive oxygen species metabolic process] which results in increased abundance of the compound, in Oocytes (PMID 33164761)
- MEG3 mRNA affects the reaction [[Isoflurane affects reactive oxygen species metabolic process] which results in increased abundance of the compound], in Hippocampus, Neurons, Cell Line, Transformed (PMID 35164634)
- Melatonin inhibits the reaction [[3,4,5,3',4'-pentachlorobiphenyl affects reactive oxygen species metabolic process] which results in increased abundance of the compound], in Colon, Epithelial Cells (PMID 37598416)
- Melatonin inhibits the reaction [[bisphenol A affects reactive oxygen species metabolic process] which results in increased abundance of the compound], in Colon, Cell Line, Transformed, Mitochondria (PMID 36549428)
- Melatonin inhibits the reaction [[Cadmium results in increased reactive oxygen species metabolic process] which results in increased abundance of the compound], in Spermatocytes, Cell Line (PMID 38944328)
- Melatonin inhibits the reaction [[[nickel chloride results in increased abundance of Nickel] which affects reactive oxygen species metabolic process] which results in increased abundance of the compound], in Neurons, Cell Line, Tumor (PMID 35568058)
- Melatonin inhibits the reaction [[Radon affects reactive oxygen species metabolic process] which results in increased abundance of the compound], in Lung (PMID 33107683)
- Melatonin inhibits the reaction [[[sodium chromate(VI) results in increased abundance of chromium hexavalent ion] which affects reactive oxygen species metabolic process] which results in increased abundance of the compound], in Spermatogonia, Cell Line, Intracellular Space (PMID 35643323)
- [[Methionine deficiency co-treated with Choline deficiency] affects reactive oxygen species metabolic process] which results in increased abundance of the compound, in Liver (PMID 32220030)
- [Methomyl affects reactive oxygen species metabolic process] which results in increased abundance of the compound, in Oocytes (PMID 34676817)
- [[Methylphenazonium Methosulfate co-treated with NAD] affects reactive oxygen species metabolic process] which results in increased abundance of the compound, in Brain, Synaptosomes (PMID 36104498)
- MIAT affects the reaction [[pirarubicin affects reactive oxygen species metabolic process] which results in increased abundance of the compound], in Myocytes, Cardiac, Cell Line, Transformed, Intracellular Space (PMID 37471631)
- MIAT promotes the reaction [[pirarubicin affects reactive oxygen species metabolic process] which results in increased abundance of the compound], in Myocytes, Cardiac, Cell Line, Transformed, Intracellular Space (PMID 37471631)
- Minocycline inhibits the reaction [[[sodium arsenite results in increased abundance of Arsenic] which affects reactive oxygen species metabolic process] which results in increased abundance of the compound], in Brain, Microglia (PMID 35351628)
- MIOX protein promotes the reaction [[Cadmium results in increased reactive oxygen species metabolic process] which results in increased abundance of the compound], in Kidney (PMID 35100813)
- MIR129-1 affects the reaction [MIAT affects the reaction [[pirarubicin affects reactive oxygen species metabolic process] which results in increased abundance of the compound]], in Myocytes, Cardiac, Cell Line, Transformed, Intracellular Space (PMID 37471631)
- MIR129-1 affects the reaction [[pirarubicin affects reactive oxygen species metabolic process] which results in increased abundance of the compound], in Myocytes, Cardiac, Cell Line, Transformed, Intracellular Space (PMID 37471631)
- MIR186 mRNA affects the reaction [[[Glucose deficiency co-treated with Oxygen deficiency] affects reactive oxygen species metabolic process] which results in increased abundance of the compound], in Neurons, Cell Line, Tumor (PMID 33759271)
- MIR186 mRNA inhibits the reaction [[[Glucose deficiency co-treated with Oxygen deficiency] affects reactive oxygen species metabolic process] which results in increased abundance of the compound], in Neurons, Cell Line, Tumor (PMID 33759271)
- mitoquinone inhibits the reaction [[cupric chloride results in increased abundance of Copper] promotes the reaction [[[lead acetate results in increased abundance of Lead] which results in increased reactive oxygen species metabolic process] which results in increased abundance of the compound]], in Neurons, Cell Line, Transformed (PMID 40010429)
- mitoquinone inhibits the reaction [[Diethylnitrosamine affects reactive oxygen species metabolic process] which results in increased abundance of the compound], in Liver, Mitochondria (PMID 36037915)
- mitoquinone inhibits the reaction [[lead acetate results in increased abundance of Lead] promotes the reaction [[[cupric chloride results in increased abundance of Copper] which results in increased reactive oxygen species metabolic process] which results in increased abundance of the compound]], in Neurons, Cell Line, Transformed (PMID 40010429)
- MitoTEMPO inhibits the reaction [[aristolochic acid I results in increased reactive oxygen species metabolic process] which results in increased abundance of the compound], in Liver, Cell Line, Tumor, Intracellular Space (PMID 39426658)
- [mono-(2-ethylhexyl)phthalate affects reactive oxygen species metabolic process] which results in increased abundance of the compound, in Leydig Cells, Cell Line, Intracellular Space (PMID 34627990, 39307383)
- [mono-(2-ethylhexyl)phthalate affects reactive oxygen species metabolic process] which results in increased abundance of the compound, in Sertoli Cells, Cell Line, Intracellular Space (PMID 39307383)
- [mono-(2-ethylhexyl)phthalate results in increased reactive oxygen species metabolic process] which results in increased abundance of the compound, in Sertoli Cells, Cell Line, Transformed (PMID 39360521)
- [mono-(2-ethylhexyl)phthalate results in increased reactive oxygen species metabolic process] which results in increased abundance of the compound, in Spermatocytes, Cell Line, Transformed (PMID 36087924)
- [mono-(2-ethylhexyl)phthalate results in increased reactive oxygen species metabolic process] which results in increased abundance of the compound, in Ovarian Follicle, Cells, Cultured (PMID 23077170)
- [mono-(2-ethylhexyl)phthalate results in increased reactive oxygen species metabolic process] which results in increased abundance of the compound, in Leydig Cells, Cell Line, Tumor, Mitochondria (PMID 20463053)
- [morroniside affects reactive oxygen species metabolic process] which affects the abundance of the compound, in Kidney (PMID 20487222)
- MYC protein inhibits the reaction [[Palmitic Acid results in increased reactive oxygen species metabolic process] which results in increased abundance of the compound], in Chondrocytes, Cell Line, Tumor (PMID 38174997)
- N-acetyltryptophan inhibits the reaction [[Cobalt-60 affects reactive oxygen species metabolic process] which results in increased abundance of the compound], in Macrophages, Cell Line, Tumor, Intracellular Space (PMID 37702290)
- NADP inhibits the reaction [TIGAR protein affects the reaction [[1-Methyl-4-phenyl-1,2,3,6-tetrahydropyridine affects reactive oxygen species metabolic process] which results in increased abundance of the compound]], in Mesencephalon (PMID 33359019)
- [Nanotubes, Carbon affects reactive oxygen species metabolic process] which results in increased abundance of the compound, in Islets of Langerhans (PMID 29658312)
- naringin inhibits the reaction [[Doxorubicin affects reactive oxygen species metabolic process] which results in increased abundance of the compound], in Liver, Cell Line (PMID 36811345)
- naringin inhibits the reaction [[Nanotubes, Carbon affects reactive oxygen species metabolic process] which results in increased abundance of the compound], in Islets of Langerhans (PMID 29658312)
- [neodymium oxide affects reactive oxygen species metabolic process] which results in increased abundance of the compound, in Hippocampus (PMID 33938091)
- neohesperidin inhibits the reaction [[AGT protein affects reactive oxygen species metabolic process] which results in increased abundance of the compound], in Heart (PMID 32531678)
- NFATC4 protein affects the reaction [[Ethanol affects reactive oxygen species metabolic process] which results in increased abundance of the compound], in Liver (PMID 34192554)
- NFE2L1 alternative form affects the reaction [[arsenite affects reactive oxygen species metabolic process] which results in increased abundance of the compound], in Bone Marrow, Mesenchymal Stem Cells, Cells, Cultured, Mitochondria (PMID 32980394)
- NFE2L2 protein affects the reaction [bergenin inhibits the reaction [[triptolide results in increased reactive oxygen species metabolic process] which results in increased abundance of the compound]], in Granulosa Cells, Cell Line (PMID 38735593)
- NFE2L2 protein affects the reaction [[Dimethyl Sulfoxide affects reactive oxygen species metabolic process] which results in increased abundance of the compound], in Embryo, Mammalian, Fibroblasts, Cells, Cultured (PMID 33723743)
- NFE2L2 protein affects the reaction [[INS2 protein affects reactive oxygen species metabolic process] which affects the abundance of the compound], in Kidney (PMID 29211853)
- NFE2L2 protein affects the reaction [[Paraquat affects reactive oxygen species metabolic process] which results in increased abundance of the compound], in Hepatocytes, Cells, Cultured (PMID 29950142)
- NFE2L2 protein affects the reaction [SMARCA4A protein inhibits the reaction [[Glucose affects reactive oxygen species metabolic process] which results in increased abundance of the compound]], in Podocytes, Cell Line, Transformed, Intracellular Space (PMID 33270355)
- NFE2L2 protein affects the reaction [trilobatin inhibits the reaction [[Isoflurane affects reactive oxygen species metabolic process] which results in increased abundance of the compound]], in Hippocampus, Neurons, Cell Line, Transformed, Intracellular Space (PMID 32663520)
- [[NFE2L2 protein affects the susceptibility to Cadmium] which affects reactive oxygen species metabolic process] which affects the abundance of the compound, in RAW 264.7 Cells, Osteoclasts, Mitochondria (PMID 38896780)
- [[NFE2L2 protein affects the susceptibility to Cadmium] which results in increased reactive oxygen species metabolic process] which affects the abundance of the compound, in RAW 264.7 Cells, Osteoclasts, Intracellular Space (PMID 38896780)
- [nickel chloride affects reactive oxygen species metabolic process] which results in increased abundance of the compound, in Liver, Mitochondria (PMID 34921910)
- [nickel chloride affects reactive oxygen species metabolic process] which results in increased abundance of the compound, in Kidney, Mitochondria (PMID 38552765)
- [nickel chloride affects reactive oxygen species metabolic process] which results in increased abundance of the compound, in Kidney, Cell Line, Mitochondria (PMID 38552765)
- [[nickel chloride results in increased abundance of Nickel] which affects reactive oxygen species metabolic process] which results in increased abundance of the compound, in Neurons, Cell Line, Tumor (PMID 35568058)
- Nicotinamide Mononucleotide inhibits the reaction [[Zearalenone affects reactive oxygen species metabolic process] which results in increased abundance of the compound], in Plasma (PMID 38159578)
- [Nicotine affects reactive oxygen species metabolic process] which results in increased abundance of the compound, in Insulin-Secreting Cells, Cell Line, Tumor (PMID 32473187)
- Nifedipine inhibits the reaction [[Nicotine affects reactive oxygen species metabolic process] which results in increased abundance of the compound], in Insulin-Secreting Cells, Cell Line, Tumor (PMID 32473187)
- [nimbolide affects reactive oxygen species metabolic process] which results in increased abundance of the compound, in T-Lymphocytes, Cell Line, Tumor (PMID 33274819)
- [nonylphenol affects reactive oxygen species metabolic process] which results in increased abundance of the compound, in Oocytes (PMID 32645552)
- [Norepinephrine affects reactive oxygen species metabolic process] which results in increased abundance of the compound, in Heart, Fibroblasts, Cells, Cultured (PMID 34609854)
- notoginsenoside R1 inhibits the reaction [[triethylene glycol dimethacrylate affects reactive oxygen species metabolic process] which results in increased abundance of the compound], in Dental Papilla, Cell Line, Mitochondria (PMID 33689844)
- nuciferine inhibits the reaction [[lipopolysaccharide, Escherichia coli O111 B4 affects reactive oxygen species metabolic process] which results in increased abundance of the compound], in RAW 264.7 Cells, Intracellular Space (PMID 36577154)
- [nutlin 2 analog affects reactive oxygen species metabolic process] which results in increased abundance of the compound, in Melanocytes, Cell Line, Tumor, Intracellular Space (PMID 32437695)
- OGG1 protein affects the reaction [[Buthionine Sulfoximine affects reactive oxygen species metabolic process] which results in increased abundance of the compound], in Embryo, Mammalian, Fibroblasts, Cells, Cultured, Intracellular Space (PMID 32585298)
- Oleanolic Acid inhibits the reaction [[Paraquat affects reactive oxygen species metabolic process] which results in increased abundance of the compound], in Lung (PMID 21801858)
- [[osteum co-treated with Palmitic Acid] affects reactive oxygen species metabolic process] which results in increased abundance of the compound, in Liver (PMID 34757160)
- [osteum co-treated with Palmitic Acid] promotes the reaction [[decabromobiphenyl ether affects reactive oxygen species metabolic process] which results in increased abundance of the compound], in Liver (PMID 34757160)
- OTUD7B protein inhibits the reaction [[Doxorubicin affects reactive oxygen species metabolic process] which results in increased abundance of the compound], in Myocytes, Cardiac (PMID 36639017)
- [[Ovalbumin co-treated with lipopolysaccharide, Escherichia coli O111 B4] affects reactive oxygen species metabolic process] which results in increased abundance of the compound, in Lung (PMID 34998855)
- [Oxygen deficiency results in increased reactive oxygen species metabolic process] which results in increased abundance of the compound, in Myocytes, Cardiac, Cells, Cultured (PMID 33111559)
- [Ozone affects reactive oxygen species metabolic process] which results in increased abundance of the compound, in Lung (PMID 36376488)
- P2RX1 protein affects the reaction [[Acetaminophen affects reactive oxygen species metabolic process] which results in increased abundance of the compound], in Hepatocytes, Mitochondria (PMID 37046119)
- [Palmitic Acid affects reactive oxygen species metabolic process] which results in increased abundance of the compound, in Hepatocytes, Cell Line (PMID 37271273)
- [[Palmitic Acid co-treated with Ethanol] affects reactive oxygen species metabolic process] which results in increased abundance of the compound, in Hepatocytes, Cell Line (PMID 37271273)
- [[Palmitic Acid co-treated with Lipopolysaccharides] affects reactive oxygen species metabolic process] which results in increased abundance of the compound, in Macrophages, Cells, Cultured, Mitochondria (PMID 29650965)
- [Palmitic Acid results in increased reactive oxygen species metabolic process] which results in increased abundance of the compound, in Chondrocytes, Cell Line, Tumor (PMID 38174997)
- [Paraquat affects reactive oxygen species metabolic process] which results in increased abundance of the compound, in Hepatocytes, Cells, Cultured (PMID 29950142)
- [Paraquat affects reactive oxygen species metabolic process] which results in increased abundance of the compound, in Lung (PMID 21801858, 30744607, 32763286)
- [Paraquat affects reactive oxygen species metabolic process] which results in increased abundance of the compound, in Hippocampus, Cell Line, Transformed (PMID 26447207)
- [Paraquat affects reactive oxygen species metabolic process] which results in increased abundance of the compound, in Embryo, Mammalian, Fibroblasts (PMID 25628599)
- [Paraquat affects reactive oxygen species metabolic process] which results in increased abundance of the compound, in RAW 264.7 Cells (PMID 32763286)
- [Paraquat affects reactive oxygen species metabolic process] which results in increased abundance of the compound, in Microglia, Cell Line, Transformed, Intracellular Space (PMID 34863858)
- [Paraquat affects reactive oxygen species metabolic process] which results in increased abundance of the compound, in Lateral Ventricles, Cells, Cultured (PMID 31368586)
- [Paraquat affects reactive oxygen species metabolic process] which results in increased abundance of the compound, in Jejunum (PMID 34811946)
- [[Paraquat co-treated with Maneb] affects reactive oxygen species metabolic process] which results in increased abundance of the compound, in Brain Stem (PMID 32375810)
- PARK7 protein affects the reaction [[Cisplatin affects reactive oxygen species metabolic process] which results in increased abundance of the compound], in Hair Cells, Auditory, Cells, Cultured, Mitochondria (PMID 36965608)
- [Particulate Matter affects reactive oxygen species metabolic process] which results in increased abundance of the compound, in Lung, Epithelial Cells, Cell Line, Intracellular Space (PMID 27208422)
- [Patulin affects reactive oxygen species metabolic process] which results in increased abundance of the compound, in Oocytes (PMID 34718031)
- PER2 protein mutant form inhibits the reaction [[Paraquat affects reactive oxygen species metabolic process] which results in increased abundance of the compound], in Embryo, Mammalian, Fibroblasts (PMID 25628599)
- [[PER2 protein mutant form results in decreased susceptibility to Paraquat] which affects reactive oxygen species metabolic process] which results in decreased abundance of the compound, in Embryo, Mammalian, Fibroblasts, Intracellular Space (PMID 25628599)
- [perfluorodecanoic acid affects reactive oxygen species metabolic process] which results in increased abundance of the compound, in Oocytes, Intracellular Space (PMID 34358620)
- [[perfluorooctane sulfonic acid co-treated with perfluorooctanoic acid co-treated with perfluorohexanesulfonic acid co-treated with perfluorodecanoic acid co-treated with perfluoro-n-heptanoic acid co-treated with perfluoroundecanoic acid co-treated with perfluoro-n-nonanoic acid] affects reactive oxygen species metabolic process] which results in increased abundance of the compound, in Granulosa Cells, Cells, Cultured (PMID 39933620)
- Pertussis Toxin inhibits the reaction [[arachidonyl-2-chloroethylamide affects reactive oxygen species metabolic process] which results in increased abundance of the compound], in Neutrophils (PMID 32033504)
- PF 3845 inhibits the reaction [[Lipopolysaccharides affects reactive oxygen species metabolic process] which results in increased abundance of the compound], in Microglia, Cell Line (PMID 31121907)
- [phenanthrene affects reactive oxygen species metabolic process] which results in increased abundance of the compound, in Brain (PMID 34453960)
- phenyl-N-tert-butylnitrone inhibits the reaction [[[Cadmium co-treated with Palmitic Acid] results in increased reactive oxygen species metabolic process] which results in increased abundance of the compound], in Spermatocytes, Cell Line, Transformed (PMID 36084736)
- Phloretin inhibits the reaction [[[cobaltous chloride co-treated with lipopolysaccharide, E coli O55-B5] results in increased reactive oxygen species metabolic process] which results in increased abundance of the compound], in 3T3-L1 Cells, Adipocytes (PMID 32408695)
- picein inhibits the reaction [[erastin results in increased reactive oxygen species metabolic process] which results in increased abundance of the compound], in Bone Marrow, Mesenchymal Stem Cells, Cells, Cultured, Intracellular Space (PMID 38727095)
- [PIGL protein affects reactive oxygen species metabolic process] which affects the abundance of the compound, in Embryo, Mammalian, Stem Cells, Cells, Cultured (PMID 25250048)
- [PIGL protein affects reactive oxygen species metabolic process] which affects the abundance of the compound, in Tail, Skin, Fibroblasts, Cells, Cultured (PMID 25250048)
- [pirarubicin affects reactive oxygen species metabolic process] which results in increased abundance of the compound, in Myocytes, Cardiac, Cell Line, Transformed, Intracellular Space (PMID 37471631)
- PLIN4 protein promotes the reaction [[Sevoflurane results in increased reactive oxygen species metabolic process] which results in increased abundance of the compound], in Hippocampus, Neurons, Cell Line, Transformed (PMID 39182851)
- [[Polystyrenes results in increased abundance of Microplastics] which results in increased reactive oxygen species metabolic process] which results in increased abundance of the compound, in Testis, Spermatogonia, Cell Line, Mitochondria (PMID 38735450)

Compound: Reactive Oxygen Species (MeSH D017382)
